Organism: Escherichia coli O157:H7

Sub-pathway: alpha-ribazole from 5,6-dimethylbenzimidazole
Step 1 of 2: Nicotinate-nucleotide--dimethylbenzimidazole phosphoribosyltransferase, gene cobT (Z3151), UniProt Q8X8V0, EC 2.4.2.21
  5,6-dimethylbenzimidazole + nicotinate beta-D-ribonucleotide = alpha-ribazole 5'-phosphate + nicotinate + H(+) [RHEA:11196]
  Evidence for the pathway: by sequence model

Pathway: alpha-ribazole biosynthesis (nucleoside biosynthesis) in Escherichia coli O157:H7.
